Transcription factor: PPARGC1A (PPARG coactivator 1 alpha)
Organism: Homo sapiens
Source: CollecTRI
Content: signed transcription factor to target gene interactions collected from curated and text-mined resources

Activated targets (30):
- ALDOB (aldolase, fructose-bisphosphate B): SIGNOR, TRRUST; PMID 16891307
- APLN (apelin): NTNU curated (sign from the factor's usual mode); PMID 18501443
- APOA5 (apolipoprotein A5): NTNU curated, SIGNOR, TRRUST; PMID 16051671, 16891307
- APOC3 (apolipoprotein C3): SIGNOR, TRRUST; PMID 16891307
- BMAL1 (basic helix-loop-helix ARNT like 1): SIGNOR; PMID 17476214
- CAV3 (caveolin 3): SIGNOR; PMID 15199055
- CDKN1A (cyclin dependent kinase inhibitor 1A): NTNU curated (sign from the factor's usual mode); PMID 18071305
- COX4I1 (cytochrome c oxidase subunit 4I1): SIGNOR; PMID 23021218
- COX5B (cytochrome c oxidase subunit 5B): SIGNOR; PMID 23021218
- CPT1B (carnitine palmitoyltransferase 1B): NTNU curated, SIGNOR; PMID 15199055, 19233164
- CYCS (cytochrome c, somatic): SIGNOR; PMID 23021218
- CYP2C9 (cytochrome P450 family 2 subfamily C member 9): TRRUST (sign from the factor's usual mode); PMID 16882880
- CYP7A1 (cytochrome P450 family 7 subfamily A member 1): IntAct, SIGNOR, TRRUST; PMID 16488887, 16891307
- FGF21 (fibroblast growth factor 21): NTNU curated (sign from the factor's usual mode); PMID 20018698
- HMOX1 (heme oxygenase 1): NTNU curated (sign from the factor's usual mode); PMID 19903700
- IDE (insulin degrading enzyme): GOA; PMID 23525105
- IGF1 (insulin like growth factor 1): SIGNOR; PMID 23217713
- MFN2 (mitofusin 2): TRRUST; PMID 17828388
- MLYCD (malonyl-CoA decarboxylase): TRRUST (sign from the factor's usual mode); PMID 16434556
- NPC1L1 (NPC1 like intracellular cholesterol transporter 1): NTNU curated (sign from the factor's usual mode); PMID 20953676
- NR1D1 (nuclear receptor subfamily 1 group D member 1): SIGNOR; PMID 17476214
- NRF1 (nuclear respiratory factor 1): GOA; PMID 21376232
- OTC (ornithine transcarbamylase): SIGNOR, TRRUST; PMID 16891307
- PCK2 (phosphoenolpyruvate carboxykinase 2, mitochondrial): SIGNOR, TRRUST; PMID 16891307
- PPARGC1A (PPARG coactivator 1 alpha): SIGNOR; PMID 17609368
- SLC2A4 (solute carrier family 2 member 4): SIGNOR; PMID 17609368
- SOD2 (superoxide dismutase 2): SIGNOR; PMID 20089851
- TFAM (transcription factor A, mitochondrial): GOA; PMID 29182484
- TRIB3 (tribbles pseudokinase 3): NTNU curated (sign from the factor's usual mode); PMID 20461355
- UCP1 (uncoupling protein 1): NTNU curated (sign from the factor's usual mode); PMID 12807871

Repressed targets (4):
- LDLR (low density lipoprotein receptor): TFactS; PMID 19322023
- MSTN (myostatin): SIGNOR; PMID 23217713
- NFKB1 (nuclear factor kappa B subunit 1): SIGNOR; PMID 20404331
- FOXO3 (forkhead box O3): SIGNOR; PMID 20404331
